Curated chemical-gene interactions, Comparative Toxicogenomics Database
Organism: Cricetulus griseus

Effects on cell and tissue processes:
- the compound inhibits the reaction [arachidonyl dopamine affects cellular calcium ion homeostasis], in CHO Cells, Intracellular Space (PMID 26398720)

Compound: 1-(6-((3-methoxyestra-1,3,5(10)-trien-17-yl)amino)hexyl)-1H-pyrrole-2,5-dione (MeSH C060229)
